captopril, hydrochlorothiazide drug combination
Homo sapiens, Comparative Toxicogenomics Database, MeSH C044959

Effects on cell and tissue processes:
- captopril, hydrochlorothiazide drug combination results in decreased regulation of blood pressure, in Cardiovascular System (PMID 3555587, 6263204, 6337951)
- [Propranolol co-treated with captopril, hydrochlorothiazide drug combination] results in decreased regulation of blood pressure, in Cardiovascular System (PMID 6263204)
